7 reactions in ModelSEED biochemistry, ordered through shared intermediates.

1. flavonoid,NADPH:oxygen oxidoreductase (3'-hydroxylating) (rxn02239): NADPH + O2 + H+ + Aromadendrin => H2O + NADP + Taxifolin. EC 1.14.13.21, 1.14.13.88
2. unnamed reaction (rxn46350): O2 + Taxifolin + Reduced flavin <=> H2O + H+ + Ampelopsin + Flavin
3. leucodelphinidin:NADP+ 4-oxidoreductase (rxn03413): NADP + Leucodelphinidin <=> NADPH + H+ + Ampelopsin. EC 1.1.1.219; dG'0 2.0 +/- 0.4 kcal/mol (eQuilibrator)
4. flavanone,NADPH:oxygen oxidoreductase (rxn03353): NADPH + O2 + H+ + Eriodictyol => H2O + NADP + Dihydrotricetin. EC 1.14.13.88
5. flavanone,2-oxoglutarate:oxygen oxidoreductase (3-hydroxylating) (rxn03414): O2 + 2-Oxoglutarate + Dihydrotricetin => CO2 + Succinate + Ampelopsin. EC 1.14.11.9
6. eriodictyol 5'-hydroxylase (rxn43803): O2 + Eriodictyol + Reduced flavin <=> H2O + H+ + Dihydrotricetin + Flavin
7. unnamed reaction (rxn47424): O2 + Aromadendrin + Reduced flavin <=> H2O + H+ + Taxifolin + Flavin

The MetaCyc pathway above is leucodelphinidin biosynthesis.
Classes: Leucoanthocyanidin (flavan-3,4-diols) Biosynthesis; Flavonoid Biosynthesis; Phenylpropanoid Derivative Biosynthesis; Secondary Metabolite Biosynthesis